Vehicle Emissions (part 3 of 3)
Rattus norvegicus, Comparative Toxicogenomics Database, MeSH D001335

- Vehicle Emissions results in increased cellular response to DNA damage stimulus, in Liver (PMID 12865046, 12919963, 17764705)
- Vehicle Emissions results in increased cellular response to DNA damage stimulus, in Lung (PMID 10426809, 10753200, 12865046)
- Vehicle Emissions results in increased cellular response to DNA damage stimulus, in Colon (PMID 12919963, 12937889)
- Vehicle Emissions results in increased cellular response to DNA damage stimulus, in Nasal Cavity (PMID 12865046)
- Vehicle Emissions results in increased cellular response to DNA damage stimulus, in Fetus, Myocardium (PMID 32572764)
- [Vehicle Emissions results in increased abundance of Particulate Matter] which affects cognition (PMID 33971107)
- Vehicle Emissions results in increased collagen fibril organization, in Heart (PMID 33275451)
- Quercetin inhibits the reaction [[Vehicle Emissions results in increased abundance of Particulate Matter] which results in decreased creatinine metabolic process], in Blood (PMID 34751495)
- Quercetin inhibits the reaction [[[Vehicle Emissions results in increased abundance of Particulate Matter] which results in decreased creatinine metabolic process] which results in increased abundance of Creatinine], in Blood (PMID 34751495)
- [Vehicle Emissions results in increased abundance of Particulate Matter] which results in decreased creatinine metabolic process, in Blood (PMID 34751495)
- [[Vehicle Emissions results in increased abundance of Particulate Matter] which results in decreased creatinine metabolic process] which results in increased abundance of Creatinine, in Blood (PMID 34751495)
- [Vehicle Emissions results in increased abundance of Particulate Matter] which results in increased detection of oxidative stress, in Prefrontal Cortex, Neuroglia, Cells, Cultured (PMID 33008094)
- [[Vehicle Emissions results in increased abundance of Particulate Matter] which results in increased detection of oxidative stress] which results in increased abundance of Nitrites, in Prefrontal Cortex, Neuroglia, Cells, Cultured (PMID 33008094)
- [[Vehicle Emissions results in increased abundance of Particulate Matter] which results in increased detection of oxidative stress] which results in increased abundance of Reactive Oxygen Species, in Prefrontal Cortex, Neuroglia, Cells, Cultured, Intracellular Space (PMID 33008094)
- [[Vehicle Emissions results in increased abundance of Nitrogen Dioxide] which affects DNA methylation] which results in decreased methylation of MAGEA4 promoter, in Lung (PMID 29964965)
- [[Vehicle Emissions results in increased abundance of Nitrogen Dioxide] which affects DNA methylation] which results in decreased methylation of MGMT promoter, in Lung (PMID 29964965)
- [[Vehicle Emissions results in increased abundance of Nitrogen Dioxide] which affects DNA methylation] which results in decreased methylation of TP53 promoter, in Lung (PMID 29964965)
- [[Vehicle Emissions results in increased abundance of Nitrogen Dioxide] which affects DNA methylation] which results in increased methylation of MAGEA4 promoter, in Blood (PMID 29964965)
- [Vehicle Emissions results in increased abundance of Particulate Matter] which affects DNA methylation, in Lung (PMID 29964965)
- [Vehicle Emissions results in increased abundance of Particulate Matter] which affects DNA methylation, in Blood (PMID 29964965)
- [[Vehicle Emissions results in increased abundance of Particulate Matter] which affects DNA methylation] which results in decreased methylation of TP53 promoter, in Lung (PMID 29964965)
- [[Vehicle Emissions results in increased abundance of Particulate Matter] which affects DNA methylation] which results in increased methylation of MAGEA4 promoter, in Blood (PMID 29964965)
- [Vehicle Emissions results in increased abundance of Particulate Matter] which results in increased eosinophil migration, in Lung (PMID 24536021)
- diphenyldiselenide inhibits the reaction [[Vehicle Emissions results in increased abundance of Particulate Matter] which affects glutathione metabolic process], in Brain (PMID 36174737)
- Fenitrothion promotes the reaction [[[Vehicle Emissions results in increased abundance of Particulate Matter] which affects glutathione metabolic process] which results in decreased abundance of Glutathione], in Fetus, Kidney (PMID 33393722)
- Plant Preparations inhibits the reaction [Fenitrothion promotes the reaction [[[Vehicle Emissions results in increased abundance of Particulate Matter] which affects glutathione metabolic process] which results in decreased abundance of Glutathione]], in Fetus, Kidney (PMID 33393722)
- Plant Preparations inhibits the reaction [[Vehicle Emissions results in increased abundance of Particulate Matter] promotes the reaction [[Fenitrothion affects glutathione metabolic process] which results in decreased abundance of Glutathione]], in Fetus, Kidney (PMID 33393722)
- Plant Preparations inhibits the reaction [[[Vehicle Emissions results in increased abundance of Particulate Matter] which affects glutathione metabolic process] which results in decreased abundance of Glutathione], in Fetus, Kidney (PMID 33393722)
- [Vehicle Emissions results in increased abundance of Particulate Matter] promotes the reaction [[Fenitrothion affects glutathione metabolic process] which results in decreased abundance of Glutathione], in Fetus, Kidney (PMID 33393722)
- [Vehicle Emissions results in increased abundance of Particulate Matter] which affects glutathione metabolic process, in Fetus, Kidney (PMID 33393722)
- [Vehicle Emissions results in increased abundance of Particulate Matter] which affects glutathione metabolic process, in Brain (PMID 36174737)
- [[Vehicle Emissions results in increased abundance of Particulate Matter] which affects glutathione metabolic process] which results in decreased abundance of Glutathione, in Fetus, Kidney (PMID 33393722)
- Fenitrothion promotes the reaction [[Vehicle Emissions results in increased abundance of Particulate Matter] which results in decreased glutathione peroxidase activity], in Fetus, Kidney (PMID 33393722)
- Plant Preparations inhibits the reaction [Fenitrothion promotes the reaction [[Vehicle Emissions results in increased abundance of Particulate Matter] which results in decreased glutathione peroxidase activity]], in Fetus, Kidney (PMID 33393722)
- Plant Preparations inhibits the reaction [[Vehicle Emissions results in increased abundance of Particulate Matter] which results in decreased glutathione peroxidase activity], in Fetus, Kidney (PMID 33393722)
- Vehicle Emissions results in decreased glutathione peroxidase activity (PMID 23905969)
- [Vehicle Emissions results in increased abundance of Particulate Matter] which results in decreased glutathione peroxidase activity, in Fetus, Kidney (PMID 33393722)
- Fenitrothion promotes the reaction [[Vehicle Emissions results in increased abundance of Particulate Matter] which results in decreased glutathione transferase activity], in Fetus, Kidney (PMID 33393722)
- Plant Preparations inhibits the reaction [Fenitrothion promotes the reaction [[Vehicle Emissions results in increased abundance of Particulate Matter] which results in decreased glutathione transferase activity]], in Fetus, Kidney (PMID 33393722)
- Plant Preparations inhibits the reaction [[Vehicle Emissions results in increased abundance of Particulate Matter] which results in decreased glutathione transferase activity], in Fetus, Kidney (PMID 33393722)
- Vehicle Emissions results in decreased glutathione transferase activity (PMID 23905969)
- [Vehicle Emissions results in increased abundance of Particulate Matter] which results in decreased glutathione transferase activity, in Fetus, Kidney (PMID 33393722)
- [Vehicle Emissions results in increased abundance of Particulate Matter] which results in increased inflammatory response, in Lung (PMID 30692026)
- Fenitrothion promotes the reaction [[[Vehicle Emissions results in increased abundance of Particulate Matter] which affects lipid catabolic process] which results in increased abundance of Malondialdehyde], in Fetus, Kidney (PMID 33393722)
- Plant Preparations inhibits the reaction [Fenitrothion promotes the reaction [[[Vehicle Emissions results in increased abundance of Particulate Matter] which affects lipid catabolic process] which results in increased abundance of Malondialdehyde]], in Fetus, Kidney (PMID 33393722)
- Plant Preparations inhibits the reaction [[Vehicle Emissions results in increased abundance of Particulate Matter] promotes the reaction [[Fenitrothion affects lipid catabolic process] which results in increased abundance of Malondialdehyde]], in Fetus, Kidney (PMID 33393722)
- Plant Preparations inhibits the reaction [[[Vehicle Emissions results in increased abundance of Particulate Matter] which affects lipid catabolic process] which results in increased abundance of Malondialdehyde], in Fetus, Kidney (PMID 33393722)
- [Vehicle Emissions results in increased abundance of Particulate Matter] promotes the reaction [[Fenitrothion affects lipid catabolic process] which results in increased abundance of Malondialdehyde], in Fetus, Kidney (PMID 33393722)
- [Vehicle Emissions results in increased abundance of Particulate Matter] which affects lipid catabolic process, in Fetus, Kidney (PMID 33393722)
- [[Vehicle Emissions results in increased abundance of Particulate Matter] which affects lipid catabolic process] which results in increased abundance of Malondialdehyde, in Fetus, Kidney (PMID 33393722)
- Quercetin inhibits the reaction [[Vehicle Emissions results in increased abundance of Particulate Matter] which results in increased lipid oxidation], in Kidney Cortex (PMID 34751495)
- Quercetin inhibits the reaction [[[Vehicle Emissions results in increased abundance of Particulate Matter] which results in increased lipid oxidation] which results in increased abundance of Malondialdehyde], in Kidney Cortex (PMID 34751495)
- [Vehicle Emissions results in increased abundance of Particulate Matter] which results in increased lipid oxidation, in Kidney Cortex (PMID 34751495)
- [[Vehicle Emissions results in increased abundance of Particulate Matter] which results in increased lipid oxidation] which results in increased abundance of Malondialdehyde, in Kidney Cortex (PMID 34751495)
- Vehicle Emissions affects macrophage homeostasis, in Spleen (PMID 33275451)
- [Vehicle Emissions results in increased abundance of Particulate Matter] which results in increased macrophage migration, in Lung (PMID 24536021)
- Vehicle Emissions affects microglial cell activation, in CA1 Region, Hippocampal (PMID 33222683)
- [Vehicle Emissions results in increased abundance of Particulate Matter] which results in increased microglial cell activation, in Microglia (PMID 33971107)
- Vehicle Emissions results in decreased NADH dehydrogenase (ubiquinone) activity, in Heart Ventricles, Mitochondria (PMID 30583160)
- diphenyldiselenide inhibits the reaction [[Vehicle Emissions results in increased abundance of Particulate Matter] which results in increased negative regulation of catalase activity], in Brain (PMID 36174737)
- [Vehicle Emissions results in increased abundance of Particulate Matter] which results in increased negative regulation of catalase activity, in Brain (PMID 36174737)
- Vehicle Emissions results in increased negative regulation of cell population proliferation, in Fibroblasts, Cells, Cultured (PMID 28054921)
- [Vehicle Emissions results in increased abundance of Nitrogen Dioxide] which results in increased negative regulation of DNA methylation, in Blood (PMID 26778509)
- [Vehicle Emissions results in increased abundance of Particulate Matter] which results in increased negative regulation of DNA methylation, in Blood (PMID 26778509)
- [Vehicle Emissions results in increased abundance of Particulate Matter] which results in increased negative regulation of DNA methylation, in Lung (PMID 26778509)
- diphenyldiselenide inhibits the reaction [[Vehicle Emissions results in increased abundance of Particulate Matter] which results in increased negative regulation of glutathione peroxidase activity], in Brain (PMID 36174737)
- [Vehicle Emissions results in increased abundance of Particulate Matter] which results in increased negative regulation of glutathione peroxidase activity, in Brain (PMID 36174737)
- diphenyldiselenide inhibits the reaction [[Vehicle Emissions results in increased abundance of Particulate Matter] which results in increased negative regulation of superoxide dismutase activity], in Brain (PMID 36174737)
- Quercetin inhibits the reaction [[Vehicle Emissions results in increased abundance of Particulate Matter] which results in increased negative regulation of superoxide dismutase activity], in Kidney Cortex (PMID 34751495)
- [Vehicle Emissions results in increased abundance of Particulate Matter] which results in increased negative regulation of superoxide dismutase activity, in Kidney Cortex (PMID 34751495)
- [Vehicle Emissions results in increased abundance of Particulate Matter] which results in increased negative regulation of superoxide dismutase activity, in Brain (PMID 36174737)
- [Vehicle Emissions results in increased abundance of Particulate Matter] which results in increased neuron death, in Entorhinal Cortex (PMID 33971107)
- [Vehicle Emissions results in increased abundance of Particulate Matter] which results in increased neutrophil migration, in Lung (PMID 24536021)
- Fenitrothion promotes the reaction [[[Vehicle Emissions results in increased abundance of Particulate Matter] which affects nitric oxide metabolic process] which results in increased abundance of Nitric Oxide], in Fetus, Kidney (PMID 33393722)
- Plant Preparations inhibits the reaction [Fenitrothion promotes the reaction [[[Vehicle Emissions results in increased abundance of Particulate Matter] which affects nitric oxide metabolic process] which results in increased abundance of Nitric Oxide]], in Fetus, Kidney (PMID 33393722)
- Plant Preparations inhibits the reaction [[Vehicle Emissions results in increased abundance of Particulate Matter] promotes the reaction [[Fenitrothion affects nitric oxide metabolic process] which results in increased abundance of Nitric Oxide]], in Fetus, Kidney (PMID 33393722)
- Plant Preparations inhibits the reaction [[[Vehicle Emissions results in increased abundance of Particulate Matter] which affects nitric oxide metabolic process] which results in increased abundance of Nitric Oxide], in Fetus, Kidney (PMID 33393722)
- [Vehicle Emissions results in increased abundance of Particulate Matter] promotes the reaction [[Fenitrothion affects nitric oxide metabolic process] which results in increased abundance of Nitric Oxide], in Fetus, Kidney (PMID 33393722)
- [Vehicle Emissions results in increased abundance of Particulate Matter] which affects nitric oxide metabolic process, in Fetus, Kidney (PMID 33393722)
- [[Vehicle Emissions results in increased abundance of Particulate Matter] which affects nitric oxide metabolic process] which results in increased abundance of Nitric Oxide, in Fetus, Kidney (PMID 33393722)
- 2-chloro-5-nitrobenzanilide promotes the reaction [Vehicle Emissions promotes the reaction [Adenosine Diphosphate results in increased platelet aggregation]], in Blood Platelets (PMID 24192212)
- hydroxysafflor yellow A inhibits the reaction [2-chloro-5-nitrobenzanilide promotes the reaction [Vehicle Emissions promotes the reaction [Adenosine Diphosphate results in increased platelet aggregation]]], in Blood Platelets (PMID 24192212)
- hydroxysafflor yellow A inhibits the reaction [Vehicle Emissions promotes the reaction [Adenosine Diphosphate results in increased platelet aggregation]], in Blood Platelets (PMID 24192212)
- Vehicle Emissions promotes the reaction [Adenosine Diphosphate results in increased platelet aggregation], in Blood Platelets (PMID 24192212)
- 2-chloro-5-nitrobenzanilide promotes the reaction [Vehicle Emissions results in increased platelet formation], in Plasma (PMID 24192212)
- hydroxysafflor yellow A inhibits the reaction [2-chloro-5-nitrobenzanilide promotes the reaction [Vehicle Emissions results in increased platelet formation]], in Plasma (PMID 24192212)
- hydroxysafflor yellow A inhibits the reaction [Vehicle Emissions results in increased platelet formation], in Plasma (PMID 24192212)
- Vehicle Emissions results in increased platelet formation, in Plasma (PMID 24192212)
- Vehicle Emissions results in decreased positive regulation of aconitate hydratase activity, in Frontal Lobe (PMID 27777102)
- Vehicle Emissions results in decreased positive regulation of aconitate hydratase activity, in Cerebellum (PMID 27777102)
- [[Vehicle Emissions results in increased abundance of Air Pollutants] which results in increased abundance of Particulate Matter] which results in increased positive regulation of macrophage activation, in Macrophages, Alveolar (PMID 35867597)
- Fenitrothion promotes the reaction [Vehicle Emissions results in increased protein oxidation], in Fetus, Myocardium (PMID 32572764)
- Plant Preparations affects the reaction [Fenitrothion promotes the reaction [Vehicle Emissions results in increased protein oxidation]], in Fetus, Myocardium (PMID 32572764)
- Plant Preparations affects the reaction [Vehicle Emissions promotes the reaction [Fenitrothion results in increased protein oxidation]], in Fetus, Myocardium (PMID 32572764)
- Plant Preparations affects the reaction [Vehicle Emissions results in increased protein oxidation], in Fetus, Myocardium (PMID 32572764)
- Vehicle Emissions promotes the reaction [Fenitrothion results in increased protein oxidation], in Fetus, Myocardium (PMID 32572764)
- Vehicle Emissions results in increased protein oxidation, in Liver (PMID 12919963)
- Vehicle Emissions results in increased protein oxidation, in Fetus, Myocardium (PMID 32572764)
- [Vehicle Emissions results in increased protein oxidation] which results in increased abundance of Ascorbic Acid, in Liver (PMID 12919963)
- diphenyleneiodonium inhibits the reaction [Vehicle Emissions results in increased reactive oxygen species biosynthetic process], in Brain, Capillaries (PMID 18474546)
- Vehicle Emissions results in increased reactive oxygen species biosynthetic process, in Brain, Capillaries (PMID 18474546)
- Vehicle Emissions affects reactive oxygen species metabolic process, in Brain, Microvessels, Endothelial Cells, Cells, Cultured (PMID 33727093)
- Vehicle Emissions affects reactive oxygen species metabolic process, in Microglia, Cells, Cultured (PMID 33727093)
- [Vehicle Emissions affects reactive oxygen species metabolic process] which results in increased abundance of Reactive Oxygen Species, in Brain, Microvessels, Endothelial Cells, Cells, Cultured (PMID 33727093)
- [Vehicle Emissions affects reactive oxygen species metabolic process] which results in increased abundance of Reactive Oxygen Species, in Microglia, Cells, Cultured (PMID 33727093)
- [Vehicle Emissions results in increased abundance of Air Pollutants] which affects reactive oxygen species metabolic process, in Kidney (PMID 38466202)
- [Vehicle Emissions results in increased abundance of Air Pollutants] which affects reactive oxygen species metabolic process, in Heart (PMID 38466202)
- [[Vehicle Emissions results in increased abundance of Air Pollutants] which affects reactive oxygen species metabolic process] which results in decreased abundance of Reactive Oxygen Species, in Kidney (PMID 38466202)
- [[Vehicle Emissions results in increased abundance of Air Pollutants] which affects reactive oxygen species metabolic process] which results in increased abundance of Reactive Oxygen Species, in Heart (PMID 38466202)
- Vehicle Emissions results in increased reactive oxygen species metabolic process, in Muscle, Smooth, Vascular, Cells, Cultured (PMID 17645304)
- Vehicle Emissions results in increased reactive oxygen species metabolic process, in Microglia, Cells, Cultured (PMID 15319363)
- [Vehicle Emissions results in increased susceptibility to Norepinephrine] which affects regulation of blood pressure, in Cardiovascular System (PMID 38466202)
- Vehicle Emissions results in increased regulation of cell morphogenesis involved in phenotypic switching, in Substantia Nigra, Microglia (PMID 27777102)
- Vehicle Emissions affects regulation of membrane permeability, in Pulmonary Alveoli, Epithelial Cells, Cells, Cultured (PMID 21122029)
- [[Vehicle Emissions results in increased abundance of Particulate Matter] which results in increased susceptibility to Methacholine Compounds] which results in decreased respiratory system process (PMID 24536021)
- [Vehicle Emissions results in increased abundance of Particulate Matter] which results in increased response to ischemia, in Heart (PMID 33729688)
- Cytochalasin D inhibits the reaction [Vehicle Emissions results in increased superoxide anion generation], in Microglia, Cells, Cultured (PMID 15319363)
- Vehicle Emissions results in increased superoxide anion generation, in Microglia, Cells, Cultured (PMID 15319363)
- Fenitrothion promotes the reaction [[Vehicle Emissions results in increased abundance of Particulate Matter] which results in decreased superoxide dismutase activity], in Fetus, Kidney (PMID 33393722)
- Plant Preparations affects the reaction [Vehicle Emissions promotes the reaction [Fenitrothion results in increased superoxide dismutase activity]], in Fetus, Myocardium (PMID 32572764)
- [Plant Preparations co-treated with Vehicle Emissions] affects superoxide dismutase activity, in Fetus, Myocardium (PMID 32572764)
- Plant Preparations inhibits the reaction [Fenitrothion promotes the reaction [[Vehicle Emissions results in increased abundance of Particulate Matter] which results in decreased superoxide dismutase activity]], in Fetus, Kidney (PMID 33393722)
- Plant Preparations inhibits the reaction [[Vehicle Emissions results in increased abundance of Particulate Matter] promotes the reaction [Fenitrothion results in decreased superoxide dismutase activity]], in Fetus, Kidney (PMID 33393722)
- Plant Preparations inhibits the reaction [[Vehicle Emissions results in increased abundance of Particulate Matter] which results in decreased superoxide dismutase activity], in Fetus, Kidney (PMID 33393722)
- Vehicle Emissions promotes the reaction [Fenitrothion results in increased superoxide dismutase activity], in Fetus, Myocardium (PMID 32572764)
- Vehicle Emissions results in decreased superoxide dismutase activity (PMID 23905969)
- [Vehicle Emissions results in increased abundance of Particulate Matter] promotes the reaction [Fenitrothion results in decreased superoxide dismutase activity], in Fetus, Kidney (PMID 33393722)
- [Vehicle Emissions results in increased abundance of Particulate Matter] which results in decreased superoxide dismutase activity, in Fetus, Kidney (PMID 33393722)
- Quercetin inhibits the reaction [[Vehicle Emissions results in increased abundance of Particulate Matter] which results in decreased urate metabolic process], in Blood (PMID 34751495)
- Quercetin inhibits the reaction [[[Vehicle Emissions results in increased abundance of Particulate Matter] which results in decreased urate metabolic process] which results in increased abundance of Urea], in Blood (PMID 34751495)
- [Vehicle Emissions results in increased abundance of Particulate Matter] which results in decreased urate metabolic process, in Blood (PMID 34751495)
- [[Vehicle Emissions results in increased abundance of Particulate Matter] which results in decreased urate metabolic process] which results in increased abundance of Urea, in Blood (PMID 34751495)
- BQ 788 inhibits the reaction [Vehicle Emissions promotes the reaction [EDN1 protein results in increased vasoconstriction]], in Coronary Vessels (PMID 19535675)
- Vehicle Emissions promotes the reaction [EDN1 protein results in increased vasoconstriction], in Coronary Vessels (PMID 19535675)
